# Protein HdeD (hdeD, b3511, UniProt P0AET5)

Organism: Escherichia coli K-12 MG1655
General function: response to pH

## Gene Ontology
Function: integral component of membrane; plasma membrane; response to pH